MNXR153091: AdKeto1

Reaction: all-trans-beta-carotene + 2 a reduced two electron carrier + 2 O2 = echinenone + 2 Acceptor + 3 H2O
Not balanced or not checked.
EC numbers: 1.14.99.63 (beta-carotene 4-ketolase)

The same reaction in each source database:
- MetaCyc RXN-8184 (AdKeto1): beta-carotene + 2 a reduced two electron carrier + 2 dioxygen => echinenone + 2 an oxidized electron carrier + 3 H2O
- ModelSEED rxn42234 (AdKeto1): 2 O2 + beta-Carotene + 2 Donor-H2 = 3 H2O + Echinenone + 2 Acceptor
